Target: PCDHGA1
Organism: Homo sapiens
Identifier: Q9Y5H4
Protein name: Protocadherin gamma-A1

Regulation collected from pathway and interaction resources:
- PCDHGA1 (Protocadherin gamma-A1) acts on PCDHGA1 [CellChatDB; PMID 32694982, 35253643]
- PCDHA10 (Protocadherin alpha-10) activates PCDHGA1 [SIGNOR; PMID 16697637]
- PCDHA2 (Protocadherin alpha-2) activates PCDHGA1 [SIGNOR; PMID 16697637]
- AR (Androgen receptor) regulates transcription of PCDHGA1 [HTRIdb; PMID 20610535]

Intercellular roles and location: adhesion, cell adhesion, cell surface, cell surface ligand, extracellular, plasma membrane, plasma membrane transmembrane, receptor, transmembrane